Reaction: 1,2-Diacyl-sn-glycerol(16:1(9Z)/20:5(5Z,8Z,11Z,14Z,17Z)) (MNXM1091529) + Phosphatidylcholine(20:5(5Z,8Z,11Z,14Z,17Z)/20:5(5Z,8Z,11Z,14Z,17Z)) (MNXM1093792) = 1-20:5(5Z,8Z,11Z,14Z,17Z)-2-lysophosphatidylcholine (MNXM1091654) + Triacylglycerol (16:1(9Z)/20:5(5Z,8Z,11Z,14Z,17Z)/20:5(5Z,8Z,11Z,14Z,17Z)) (MNXM1094210)
Not balanced or not checked.

The same reaction in each source database:
- BiGG: 1-20:5(5Z,8Z,11Z,14Z,17Z)-2-lysophosphatidylcholine + Triacylglycerol (16:1(9Z)/20:5(5Z,8Z,11Z,14Z,17Z)/20:5(5Z,8Z,11Z,14Z,17Z)) = 1,2-Diacyl-sn-glycerol(16:1(9Z)/20:5(5Z,8Z,11Z,14Z,17Z)) + Phosphatidylcholine(20:5(5Z,8Z,11Z,14Z,17Z)/20:5(5Z,8Z,11Z,14Z,17Z))

Names: Phospholipid: diacylglycerol acyltransferase (16:1(9Z)/20:5(5Z,8Z,11Z,14Z,17Z)/20:5(5Z,8Z,11Z,14Z,17Z))

Source identifiers: BiGG PLDAGAT_HDE_EPA_EPA_PC_6_c
MetaNetX MNXR161265
